Curated chemical-gene interactions, Comparative Toxicogenomics Database (part 18 of 21)
Organism: Mus musculus

- the compound affects lipoprotein metabolic process, in Serum (PMID 32540565)
- [the compound affects lipoprotein metabolic process] which results in decreased abundance of Cholesterol, HDL, in Serum (PMID 32540565)
- [the compound affects lipoprotein metabolic process] which results in increased abundance of Cholesterol, LDL, in Serum (PMID 32540565)
- the compound results in decreased locomotion involved in locomotory behavior (PMID 32926169)
- the compound affects locus ceruleus development, in Brain (PMID 24985408)
- the compound affects lung development, in Fetus (PMID 26283537)
- Dexamethasone inhibits the reaction [the compound affects lung development], in Fetus (PMID 26283537)
- the compound results in increased luteinization, in Ovary (PMID 30675821)
- the compound results in decreased lysosomal membrane organization, in Myoblasts, Cell Line (PMID 34186417)
- [the compound results in decreased lysosomal membrane organization] which results in decreased expression of LAMP2 protein, in Myoblasts, Cell Line (PMID 34186417)
- coenzyme Q10 inhibits the reaction [[the compound results in decreased lysosomal membrane organization] which results in decreased expression of LAMP2 protein], in Myoblasts, Cell Line (PMID 34186417)
- the compound affects macrophage activation, in Heart (PMID 32144343)
- [the compound inhibits the reaction [IL4 protein results in increased macrophage activation]] which results in decreased activity of ARG1 protein, in Peritoneal Cavity, Macrophages (PMID 31108126)
- [the compound inhibits the reaction [IL4 protein results in increased macrophage activation]] which results in decreased expression of ARG1 mRNA, in Peritoneal Cavity, Macrophages (PMID 31108126)
- [the compound inhibits the reaction [IL4 protein results in increased macrophage activation]] which results in decreased expression of IL10 mRNA, in Peritoneal Cavity, Macrophages (PMID 31108126)
- [the compound inhibits the reaction [IL4 protein results in increased macrophage activation]] which results in decreased expression of MRC1 mRNA, in Peritoneal Cavity, Macrophages (PMID 31108126)
- [the compound inhibits the reaction [IL4 protein results in increased macrophage activation]] which results in decreased expression of TGFB1 mRNA, in Peritoneal Cavity, Macrophages (PMID 31108126)
- [the compound inhibits the reaction [IL4 protein results in increased macrophage activation]] which results in decreased secretion of IL10 protein, in Peritoneal Cavity, Macrophages (PMID 31108126)
- [the compound inhibits the reaction [IL4 protein results in increased macrophage activation]] which results in decreased secretion of TGFB1 protein, in Peritoneal Cavity, Macrophages (PMID 31108126)
- [the compound promotes the reaction [[lipopolysaccharide, E coli O55-B5 co-treated with IFNG protein] results in increased macrophage activation]] which results in increased activity of NOS2 protein, in Peritoneal Cavity, Macrophages (PMID 31108126)
- [the compound promotes the reaction [[lipopolysaccharide, E coli O55-B5 co-treated with IFNG protein] results in increased macrophage activation]] which results in increased expression of CCL2 mRNA, in Peritoneal Cavity, Macrophages (PMID 31108126)
- [the compound promotes the reaction [[lipopolysaccharide, E coli O55-B5 co-treated with IFNG protein] results in increased macrophage activation]] which results in increased expression of IL6 mRNA, in Peritoneal Cavity, Macrophages (PMID 31108126)
- [the compound promotes the reaction [[lipopolysaccharide, E coli O55-B5 co-treated with IFNG protein] results in increased macrophage activation]] which results in increased expression of IRF5 mRNA, in Peritoneal Cavity, Macrophages (PMID 31108126)
- [the compound promotes the reaction [[lipopolysaccharide, E coli O55-B5 co-treated with IFNG protein] results in increased macrophage activation]] which results in increased expression of IRF5 protein, in Peritoneal Cavity, Macrophages (PMID 31108126)
- [the compound promotes the reaction [[lipopolysaccharide, E coli O55-B5 co-treated with IFNG protein] results in increased macrophage activation]] which results in increased expression of ITGAX mRNA, in Peritoneal Cavity, Macrophages (PMID 31108126)
- [the compound promotes the reaction [[lipopolysaccharide, E coli O55-B5 co-treated with IFNG protein] results in increased macrophage activation]] which results in increased expression of NOS2 mRNA, in Peritoneal Cavity, Macrophages (PMID 31108126)
- [the compound promotes the reaction [[lipopolysaccharide, E coli O55-B5 co-treated with IFNG protein] results in increased macrophage activation]] which results in increased expression of TNF mRNA, in Peritoneal Cavity, Macrophages (PMID 31108126)
- [the compound promotes the reaction [[lipopolysaccharide, E coli O55-B5 co-treated with IFNG protein] results in increased macrophage activation]] which results in increased secretion of CCL2 protein, in Peritoneal Cavity, Macrophages (PMID 31108126)
- [the compound promotes the reaction [[lipopolysaccharide, E coli O55-B5 co-treated with IFNG protein] results in increased macrophage activation]] which results in increased secretion of IL6 protein, in Peritoneal Cavity, Macrophages (PMID 31108126)
- [the compound promotes the reaction [[lipopolysaccharide, E coli O55-B5 co-treated with IFNG protein] results in increased macrophage activation]] which results in increased secretion of TNF protein, in Peritoneal Cavity, Macrophages (PMID 31108126)
- the compound results in increased macrophage activation, in Liver, Kupffer Cells (PMID 28500084)
- the compound results in increased macrophage activation, in RAW 264.7 Cells (PMID 37510359)
- the compound results in increased macrophage activation, in Macrophages, Peritoneal (PMID 37510359)
- Fulvestrant inhibits the reaction [the compound results in increased macrophage activation], in Liver, Kupffer Cells (PMID 28500084)
- the compound results in increased macrophage derived foam cell differentiation, in Macrophages (PMID 24755147)
- the compound affects macrophage homeostasis, in Leukocytes, Mononuclear (PMID 37510359)
- [the compound co-treated with Stigmasterol] affects male germ-line stem cell population maintenance, in Seminiferous Tubules (PMID 30245210)
- NR1H4 gene mutant form inhibits the reaction [[the compound co-treated with Stigmasterol] results in increased male germ-line stem cell population maintenance], in Seminiferous Tubules (PMID 30245210)
- the compound affects male gonad development, in Testis (PMID 31201698, 37164221, 38882385)
- the compound affects male mating behavior (PMID 24265451)
- the compound affects male meiotic nuclear division, in Spermatocytes (PMID 22951085)
- the compound results in increased mammary duct terminal end bud growth, in Mammary Glands, Animal (PMID 11566746, 32353937)
- the compound results in decreased mammary gland development, in Embryo, Mammalian (PMID 28938483)
- the compound affects mammary gland duct morphogenesis, in Embryo, Mammalian (PMID 28938483)
- the compound results in decreased mammary gland duct morphogenesis, in Mammary Glands, Animal (PMID 15919749)
- the compound affects mammary gland morphogenesis, in Mammary Glands, Animal (PMID 32353937)
- the compound affects mammary gland morphogenesis, in Mammary Glands, Animal, Organoids, Cells, Cultured (PMID 26903627)
- the compound results in decreased maternal process involved in parturition, in Genitalia, Female (PMID 30629253)
- the compound affects mating (PMID 30629253)
- [the compound inhibits the reaction [EGF protein results in increased positive regulation of meiotic cell cycle process involved in oocyte maturation]] which results in increased meiotic anaphase I, in Ovarian Follicle, Oocytes (PMID 29458137)
- the compound affects meiotic cell cycle, in Testis (PMID 26863571)
- the compound results in decreased meiotic cell cycle checkpoint signaling, in Ovarian Follicle, Oocytes (PMID 29458137)
- the compound affects meiotic cell cycle process involved in oocyte maturation, in Oocytes (PMID 40036665)
- [the compound affects meiotic cell cycle process involved in oocyte maturation] which affects meiotic prophase I, in Oocytes (PMID 40036665)
- [the compound affects meiotic cell cycle process involved in oocyte maturation] which affects synaptonemal complex assembly, in Oocytes (PMID 40036665)
- [the compound affects meiotic cell cycle process involved in oocyte maturation] which affects the localization of MLH1 protein, in Oocytes (PMID 40036665)
- the compound results in decreased meiotic cell cycle process involved in oocyte maturation, in Oocytes (PMID 28178360)
- the compound inhibits the reaction [[EGF protein results in increased positive regulation of meiotic cell cycle process involved in oocyte maturation] which results in increased meiotic metaphase II], in Ovarian Follicle, Oocytes (PMID 29458137)
- the compound results in decreased meiotic metaphase II plate congression, in Ovarian Follicle, Oocytes, Cells, Cultured (PMID 29958887)
- [the compound inhibits the reaction [EGF protein results in increased positive regulation of meiotic cell cycle process involved in oocyte maturation]] which results in increased meiotic telophase I, in Ovarian Follicle, Oocytes (PMID 29458137)
- the compound affects melatonin metabolic process, in Serum (PMID 36633214)
- the compound affects melatonin metabolic process, in Colon (PMID 36633214)
- [the compound affects melatonin metabolic process] which results in decreased abundance of Melatonin, in Serum (PMID 36633214)
- [the compound affects melatonin metabolic process] which results in decreased abundance of Melatonin, in Colon (PMID 36633214)
- [the compound affects regulation of mitochondrial membrane potential] which results in increased membrane depolarization, in Colon, Cell Line, Transformed, Mitochondria (PMID 36549428)
- the compound results in increased membrane depolarization, in Ganglia, Spinal (PMID 31312012)
- Melatonin inhibits the reaction [[the compound affects regulation of mitochondrial membrane potential] which results in increased membrane depolarization], in Colon, Cell Line, Transformed, Mitochondria (PMID 36549428)
- the compound results in increased membrane hyperpolarization, in Muscle, Skeletal, Myoblasts, Cells, Cultured (PMID 28143888)
- the compound results in increased membrane lipid catabolic process, in Spermatogonia (PMID 36858637)
- VDAC1 promotes the reaction [the compound results in increased membrane lipid catabolic process], in Spermatogonia (PMID 36858637)
- the compound affects memory (PMID 34838597, 35489422, 36656826)
- the compound results in decreased memory (PMID 32926169)
- HDAC2 protein affects the reaction [the compound affects memory] (PMID 34838597)
- [Ovalbumin co-treated with the compound] affects memory (PMID 31597243)
- the compound results in increased microglial cell proliferation, in Embryo, Mammalian, Hypothalamus (PMID 35250464)
- [the compound results in decreased mitochondrion organization] which results in decreased mitochondrial chromosome, in Spermatozoa, Mitochondria (PMID 36966614)
- Flavonoids inhibits the reaction [[the compound results in decreased mitochondrion organization] which results in decreased mitochondrial chromosome], in Spermatozoa, Mitochondria (PMID 36966614)
- the compound results in decreased mitochondrial DNA replication, in Colon, Mitochondria (PMID 31387175)
- the compound results in decreased mitochondrial DNA replication, in Liver, Mitochondria (PMID 31387175)
- the compound results in increased mitochondrial DNA replication, in Blood, Mitochondria (PMID 33173981)
- the compound results in decreased mitochondrial electron transport, cytochrome c to oxygen, in Hippocampus (PMID 35598803)
- the compound results in decreased mitochondrial electron transport, ubiquinol to cytochrome c, in Hippocampus (PMID 35598803)
- the compound results in increased mitochondrial fission, in Colon, Mitochondria (PMID 36549428)
- Melatonin inhibits the reaction [the compound results in increased mitochondrial fission], in Colon, Mitochondria (PMID 36549428)
- the compound affects mitochondrion organization, in Testis, Mitochondria (PMID 38882385)
- the compound results in decreased mitochondrion organization, in Spermatozoa, Mitochondria (PMID 36966614)
- the compound affects mitotic cell cycle process, in Embryonic Stem Cells (PMID 34585602)
- [the compound affects mitotic cell cycle process] which results in increased mitotic S phase, in Embryonic Stem Cells (PMID 34585602)
- the compound results in increased monocyte activation, in Macrophages, Peritoneal (PMID 37510359)
- the compound affects monocyte homeostasis, in Leukocytes, Mononuclear (PMID 37510359)
- [the compound affects monounsaturated fatty acid biosynthetic process] which results in decreased abundance of palmitoleic acid, in Liver (PMID 30145421)
- 4-(2-phenyl-5,7-bis(trifluoromethyl)pyrazolo(1,5-a)pyrimidin-3-yl)phenol inhibits the reaction [the compound results in increased myofibroblast differentiation], in Dermis (PMID 35051763)
- [the compound results in increased expression of ACTA2 protein] which results in increased myofibroblast differentiation, in Dermis (PMID 35051763)
- the compound results in increased myofibroblast differentiation, in Dermis (PMID 35051763)
- the compound results in increased myofibroblast differentiation, in Fetus, Fibroblasts, Cells, Cultured (PMID 35051763)
- the compound results in decreased myotube differentiation, in Myoblasts, Cell Line, Transformed (PMID 29680376)
- the compound results in decreased myotube differentiation, in Leg, Myoblasts, Cells, Cultured (PMID 29680376)
- the compound results in decreased myotube differentiation, in Myoblasts, Cell Line (PMID 38701888)
- the compound results in decreased NADH dehydrogenase complex, in Liver, Mitochondria (PMID 31387175)
- the compound results in increased natural killer cell proliferation, in Uterus (PMID 38431166)
- [oxybenzone co-treated with the compound] results in increased natural killer cell proliferation, in Uterus (PMID 38431166)
- the compound results in increased necroptotic process, in Aorta, Endothelial Cells, Cells, Cultured (PMID 32144343)
- the compound results in increased necroptotic process, in Colon (PMID 36549428)
- [the compound results in increased necroptotic process] which results in increased vacuole organization, in Colon, Cytoplasm (PMID 36549428)
- KN 93 inhibits the reaction [the compound results in increased necroptotic process], in Aorta, Endothelial Cells, Cells, Cultured (PMID 32144343)
- Melatonin inhibits the reaction [[the compound results in increased necroptotic process] which results in increased vacuole organization], in Colon, Cytoplasm (PMID 36549428)
- RIPK3 protein affects the reaction [the compound results in increased necroptotic process], in Aorta, Endothelial Cells, Cells, Cultured (PMID 32144343)
- the compound results in increased necrotic cell death, in Microglia, Cell Line (PMID 37394128)
- the compound results in increased negative regulation of acrosome reaction, in Spermatozoa (PMID 38922122)
- the compound results in increased negative regulation of ATP biosynthetic process, in Spermatocytes, Cell Line (PMID 38828519)
- RSAD2 protein promotes the reaction [the compound results in increased negative regulation of ATP biosynthetic process], in Spermatocytes, Cell Line (PMID 38828519)
- RSAD2 protein promotes the reaction [[the compound results in increased negative regulation of ATP biosynthetic process] which results in decreased regulation of actin cytoskeleton organization], in Spermatocytes, Cell Line (PMID 38828519)
- 2-(1,3-benzodioxol-5-yl)-N-(5-methyl-4-(1-(2-methylbenzoyl)-2,3-dihydroindol-5-yl)-1,3-thiazol-2-yl)acetamide inhibits the reaction [procyanidin inhibits the reaction [the compound results in increased negative regulation of catalase activity]], in Testis, Leydig Cells, Cell Line (PMID 39117098)
- the compound results in increased negative regulation of catalase activity, in Testis, Leydig Cells, Cell Line (PMID 39117098)
- procyanidin inhibits the reaction [the compound results in increased negative regulation of catalase activity], in Testis, Leydig Cells, Cell Line (PMID 39117098)
- [2,3-bis(4-hydroxyphenyl)-propionitrile results in increased susceptibility to [the compound co-treated with 4,4'-bisphenol F co-treated with bisphenol S]] which results in increased negative regulation of cell population proliferation, in Spermatocytes, Cell Line (PMID 30196065)
- [2,3-bis(4-hydroxyphenyl)-propionitrile results in increased susceptibility to the compound] which results in increased negative regulation of cell population proliferation, in Spermatocytes, Cell Line (PMID 30196065)
- [4,4',4''-(4-propyl-((1)H)-pyrazole-1,3,5-triyl) tris-phenol co-treated with [the compound co-treated with 4,4'-bisphenol F co-treated with bisphenol S]] results in increased negative regulation of cell population proliferation, in Spermatocytes, Cell Line (PMID 30196065)
- Acetylcysteine inhibits the reaction [the compound results in increased negative regulation of cell population proliferation], in Leydig Cells, Cell Line (PMID 36315628)
- [the compound affects the susceptibility to Ovalbumin] which results in increased negative regulation of cell population proliferation, in Spleen (PMID 29737898)
- [the compound co-treated with 4,4'-bisphenol F co-treated with bisphenol S] promotes the reaction [2,3-bis(4-hydroxyphenyl)-propionitrile results in increased negative regulation of cell population proliferation], in Spermatocytes, Cell Line (PMID 30196065)
- [the compound co-treated with Diethylhexyl Phthalate co-treated with Dibutyl Phthalate co-treated with butylbenzyl phthalate co-treated with diethyl phthalate co-treated with di-n-octyl phthalate co-treated with diisodecyl phthalate co-treated with diisononyl phthalate] results in increased negative regulation of cell population proliferation, in Liver, Hepatocytes (PMID 35739755)
- the compound promotes the reaction [2,3-bis(4-hydroxyphenyl)-propionitrile results in increased negative regulation of cell population proliferation], in Spermatocytes, Cell Line (PMID 30196065)
- the compound results in increased negative regulation of cell population proliferation, in Spermatogonia, Cell Line, Transformed (PMID 30015891)
- the compound results in increased negative regulation of cell population proliferation, in Hepatocytes, Cell Line, Tumor (PMID 30547568)
- the compound results in increased negative regulation of cell population proliferation, in RAW 264.7 Cells (PMID 33706241)
- the compound results in increased negative regulation of cell population proliferation, in Leydig Cells, Cell Line (PMID 36315628)
- the compound results in increased negative regulation of cell population proliferation, in Testis, Leydig Cells (PMID 38725370)
- the compound results in increased negative regulation of cell population proliferation, in Spermatogonia, Cell Line (PMID 34953956)
- [RTKI cpd co-treated with the compound] results in increased negative regulation of cell population proliferation, in Spermatocytes, Cell Line (PMID 30196065)
- TET1 protein inhibits the reaction [the compound results in increased negative regulation of cell population proliferation], in Spermatogonia, Cell Line (PMID 34953956)
- [U 0126 co-treated with the compound] results in increased negative regulation of cell population proliferation, in Spermatocytes, Cell Line (PMID 30196065)
- the compound results in increased negative regulation of cellular metabolic process, in Sertoli Cells, Cell Line (PMID 35413382)
- [the compound affects the susceptibility to Ovalbumin] which results in increased negative regulation of corticosterone secretion, in Serum (PMID 29737898)
- the compound results in increased negative regulation of dendritic spine morphogenesis, in CA1 Region, Hippocampal (PMID 32027964)
- the compound results in increased negative regulation of dendritic spine morphogenesis, in Hippocampus (PMID 32278051)
- the compound promotes the reaction [Methyl Methanesulfonate results in increased negative regulation of DNA repair], in Macrophages (PMID 33239236)
- the compound results in increased negative regulation of ERK1 and ERK2 cascade, in Hippocampus (PMID 29778459)
- the compound results in increased negative regulation of ERK1 and ERK2 cascade, in Amygdala (PMID 29778459)
- the compound results in increased negative regulation of establishment of blood-brain barrier, in Brain (PMID 34082316)
- the compound results in increased negative regulation of estradiol secretion, in Ovarian Follicle, Oocytes, Cells, Cultured (PMID 29958887)
- the compound results in increased negative regulation of estradiol secretion, in Serum (PMID 32488702)
- the compound results in increased negative regulation of estradiol secretion, in Testis, Leydig Cells, Cell Line, Transformed (PMID 37084542)
- Drugs, Chinese Herbal inhibits the reaction [the compound results in increased negative regulation of estradiol secretion], in Serum (PMID 32488702)
- Fulvestrant inhibits the reaction [the compound results in increased negative regulation of estradiol secretion], in Testis, Leydig Cells, Cell Line, Transformed (PMID 37084542)
- the compound results in increased negative regulation of flagellated sperm motility, in Testis (PMID 31532523)
- the compound results in increased negative regulation of flagellated sperm motility, in Epididymis (PMID 36315628)
- the compound results in increased negative regulation of forebrain neuron differentiation, in CA1 Region, Hippocampal (PMID 32027964)
- the compound results in increased negative regulation of forebrain neuron differentiation, in CA3 Region, Hippocampal (PMID 32027964)
- the compound results in increased negative regulation of forebrain neuron differentiation, in Dentate Gyrus (PMID 32027964)
- the compound results in increased negative regulation of glucose import, in 3T3-L1 Cells, Adipocytes (PMID 30133442)
- the compound results in increased negative regulation of glutathione biosynthetic process, in Pancreas, Islets of Langerhans (PMID 38042274)
- the compound results in increased negative regulation of glutathione biosynthetic process, in Testis (PMID 38440074)
- Centella asiatica extract inhibits the reaction [the compound results in increased negative regulation of glutathione biosynthetic process], in Pancreas, Islets of Langerhans (PMID 38042274)
- Melatonin inhibits the reaction [the compound results in increased negative regulation of glutathione biosynthetic process], in Testis (PMID 38440074)
- the compound results in increased negative regulation of granulosa cell proliferation, in Ovarian Follicle, Cells, Cultured (PMID 29958887)
- the compound results in increased negative regulation of histone H3-K9 dimethylation, in Testis, Germ Cells (PMID 31532523)
- the compound results in increased negative regulation of histone H3-K9 trimethylation, in Testis, Germ Cells (PMID 31532523)
- the compound results in increased negative regulation of intracellular estrogen receptor signaling pathway, in Ovarian Follicle, Cells, Cultured (PMID 29958887)
- the compound results in increased negative regulation of low-density lipoprotein particle clearance, in Blood, Serum (PMID 37211107, 39260547)
- the compound results in increased negative regulation of luteinizing hormone secretion, in Testis, Leydig Cells, Cell Line (PMID 39239657)
- Flavonoids inhibits the reaction [the compound results in increased negative regulation of luteinizing hormone secretion], in Testis, Leydig Cells, Cell Line (PMID 39239657)
- the compound results in increased negative regulation of mitochondrial electron transport, NADH to ubiquinone, in Hippocampus, Mitochondria (PMID 35598803)
- the compound results in increased negative regulation of multicellular organism growth, in Body Regions (PMID 35278557)
- the compound results in increased negative regulation of oocyte maturation, in Ovarian Follicle, Oocytes, Cells, Cultured (PMID 29958887)
- the compound results in increased negative regulation of organ growth, in Testis (PMID 36315628)
- the compound results in increased negative regulation of organ growth, in Colon (PMID 35278557)
- the compound results in increased negative regulation of organ growth, in Epididymis (PMID 36315628)
- the compound results in increased negative regulation of ovarian follicle development, in Ovarian Follicle, Cells, Cultured (PMID 29958887)
- [the compound affects the susceptibility to [Lipopolysaccharides co-treated with IFNG protein]] which results in increased negative regulation of phagocytosis, in Macrophages, Peritoneal, Cells, Cultured (PMID 29718165)
- the compound results in increased negative regulation of polarized epithelial cell differentiation, in Colon, Goblet Cells (PMID 35278557)
- the compound results in increased negative regulation of progesterone secretion, in Serum (PMID 32488702)
- Drugs, Chinese Herbal inhibits the reaction [the compound results in increased negative regulation of progesterone secretion], in Serum (PMID 32488702)
- the compound results in increased negative regulation of serotonin biosynthetic process, in Colon (PMID 34082316)
- the compound results in increased negative regulation of serotonin biosynthetic process, in Hippocampus (PMID 34082316)
- the compound results in increased negative regulation of serotonin secretion, in Blood, Serum (PMID 34082316)
- 2-(1,3-benzodioxol-5-yl)-N-(5-methyl-4-(1-(2-methylbenzoyl)-2,3-dihydroindol-5-yl)-1,3-thiazol-2-yl)acetamide inhibits the reaction [procyanidin inhibits the reaction [the compound results in increased negative regulation of superoxide dismutase activity]], in Testis, Leydig Cells, Cell Line (PMID 39117098)
- the compound results in increased negative regulation of superoxide dismutase activity, in Testis, Leydig Cells, Cell Line (PMID 39117098)
- procyanidin inhibits the reaction [the compound results in increased negative regulation of superoxide dismutase activity], in Testis, Leydig Cells, Cell Line (PMID 39117098)
- the compound results in increased negative regulation of testosterone biosynthetic process, in Testis (PMID 38538260)
- the compound results in increased negative regulation of testosterone biosynthetic process, in Leydig Cells (PMID 33297044)
- the compound results in increased negative regulation of testosterone biosynthetic process, in Testis, Leydig Cells, Cell Line (PMID 39239657)
- Flavonoids inhibits the reaction [the compound results in increased negative regulation of testosterone biosynthetic process], in Testis, Leydig Cells, Cell Line (PMID 39239657)
- Melatonin inhibits the reaction [the compound results in increased negative regulation of testosterone biosynthetic process], in Testis (PMID 38538260)
- SR9009 inhibits the reaction [the compound results in increased negative regulation of testosterone biosynthetic process], in Leydig Cells (PMID 33297044)
- the compound results in increased negative regulation of testosterone secretion, in Serum (PMID 35598803, 36315628)
- the compound results in increased negative regulation of testosterone secretion, in Testis, Leydig Cells, Cell Line (PMID 39239657)
- Flavonoids inhibits the reaction [the compound results in increased negative regulation of testosterone secretion], in Testis, Leydig Cells, Cell Line (PMID 39239657)
- [Inflammation Mediators results in increased negative regulation of toll-like receptor 4 signaling pathway] inhibits the reaction [the compound results in increased expression of IRAK4 protein modified form], in RAW 264.7 Cells (PMID 33706241)
- [Inflammation Mediators results in increased negative regulation of toll-like receptor 4 signaling pathway] inhibits the reaction [the compound results in increased expression of MYD88 protein], in RAW 264.7 Cells (PMID 33706241)
- [Inflammation Mediators results in increased negative regulation of toll-like receptor 4 signaling pathway] inhibits the reaction [the compound results in increased expression of NOS2 protein], in RAW 264.7 Cells (PMID 33706241)
- [Inflammation Mediators results in increased negative regulation of toll-like receptor 4 signaling pathway] inhibits the reaction [the compound results in increased expression of PTGS2 protein], in RAW 264.7 Cells (PMID 33706241)
- [Inflammation Mediators results in increased negative regulation of toll-like receptor 4 signaling pathway] inhibits the reaction [the compound results in increased positive regulation of nitric oxide biosynthetic process], in RAW 264.7 Cells (PMID 33706241)
- [Inflammation Mediators results in increased negative regulation of toll-like receptor 4 signaling pathway] inhibits the reaction [[the compound results in increased positive regulation of nitric oxide biosynthetic process] which results in increased secretion of Nitric Oxide], in RAW 264.7 Cells (PMID 33706241)
- [Inflammation Mediators results in increased negative regulation of toll-like receptor 4 signaling pathway] inhibits the reaction [the compound results in increased positive regulation of prostaglandin biosynthetic process], in RAW 264.7 Cells (PMID 33706241)
- [Inflammation Mediators results in increased negative regulation of toll-like receptor 4 signaling pathway] inhibits the reaction [[the compound results in increased positive regulation of prostaglandin biosynthetic process] which results in increased secretion of Dinoprostone], in RAW 264.7 Cells (PMID 33706241)
- [Caffeine co-treated with the compound] results in decreased neural tube development, in Embryo, Mammalian, Tail (PMID 31756439)

Compound: bisphenol A (MeSH C006780)
